The Pore-forming Toxin, TisB (TisB) Family (TC 1.C.103)

Transporter Classification Database family. Class 1: Channels/Pores; subclass 1.C: Pore-Forming Toxins (Proteins and Peptides).

The bacterial peptide, TisB, is involved in persister cell formation in E. coli. TisB and its analogs form multi-state ion-conductive pores in planar lipid bilayers with all states displaying similar anionic selectivity. TisB analogs differing by ±1 elementary charges show corresponding changes in ion selectivity. Probing TisB pores with poly-ethylene glycols revealed only restricted partitioning even for the smallest polymers, suggesting that the pores are characterized by relatively small diameters. Gurnev et al. (2012) suggested that TisB forms clusters of narrow pores that are essential for its mechanism of action in arresting growth and promoting the formation of non-growing persister cells. TisB is found in several enterobacteria.

TisB is a toxic peptide of 29aas; overexpression causes cessation of growth and induces a stress-response. A number of membrane protein genes are expressed, leading to cell death. Part of the programmed response to DNA damage leads to increased accumulation of TisB which slows or stops bacterial growth, probably allowing DNA repair before cells continue to grow (Wagner and Unoson 2012).

TisB is part of the SOS-response regulon, controlled by LexA. The sRNA IstR-1 inhibits toxicity by sequestering the standby ribosome binding site for tisB; as the levels of IstR-1 decrease, this site opens, and ribosomes are able to bind to initiate translation further downstream. It is therefore a type 1 toxin/antitoxin (TA) system, where expression of the proteinaceous toxin is controlled by an antisense sRNA.

Competition experiments between isogenic strains with or without the TisB/IstR-1 region revealed that in the presence of DNA-damaging agents, deletion strains were disadvantaged and were almost extinct by 4 days (Wagner and Unoson 2012). Originally TisA and TisB were fused into one ORF by frameshift reconstruction. TisA is probably a pseudogene.

Moderate expression reduces the pmf and causes dormancy in the form of persister cells (Lewis, 2010). Ciprofloxacin induces tisB expression and the formation of perisisters (Dörr et al., 2010). It also reduces stress responses. The antitoxin, IstR-1, together with TisB, comprise a typical type I toxin/antitoxin system. Transcription is controlled by an antisense sRNA (Unoson and Wagner, 2008). TisB homologues are present in Escherichia, Salmonella, Citrobacter, and Klebsiella strains.